L-histidine biosynthesis

Organism: Arabidopsis thaliana
Source: AraCyc PMN 17

Steps:
1. ATP + 5-phospho-α-D-ribose 1-pyrophosphate <=> 1-(5-phospho-β-D-ribosyl)-ATP + pyrophosphate (EC 2.4.2.17; ATPPHOSPHORIBOSYLTRANS-RXN)
   enzyme: ATP-phosphoribosyl transferase, encoded by AtATP-PRT1 (AT1G58080); inhibited by L-histidine; evidence: PMID 10712555. Note: The Arabidopsis genome has two genes encoding ATP-phosphoribosyl transferase, the enzyme catalyzing the first step in histidine biosynthesis. Protein sequences of both genes have a chloroplast transit signal peptide.
   enzyme: ATP-phosphoribosyl  transferase, encoded by AtATP-PRT2 (AT1G09795); inhibited by L-histidine; evidence: PMID 10712555. Note: The Arabidopsis genome has two genes encoding ATP-phosphoribosyl transferase, the enzyme catalyzing the first step in histidine biosynthesis. Protein sequences of both genes have a chloroplast transit signal peptide.
2. 1-(5-phospho-β-D-ribosyl)-ATP + H2O => 1-(5-phospho-β-D-ribosyl)-AMP + pyrophosphate + H+ (EC 3.6.1.31; HISTPRATPHYD-RXN)
   enzyme: phosphoribosyl-ATP pyrophosphohydrolase, encoded by AT1G31860; evidence: PMID 9733547. Note: The Arabidopsis genome has a single copy gene that encodes a bifunctional enzyme catalyzing the second and the third step of histidine biosynthesis. Complementation experiments with the N- and C-terminal domains separately demonstrated that they are responsible for the phosphoribosyl-AMP cyclohydrolase and phosphoribosyl-ATP pyrophosphohydrolase activities, respectively. The protein sequence has an N-terminal chloroplast transit signal peptide.
3. 1-(5-phospho-β-D-ribosyl)-AMP + H2O => 1-(5-phospho-β-D-ribosyl)-5-[(5-phosphoribosylamino)methylideneamino]imidazole-4-carboxamide (EC 3.5.4.19; HISTCYCLOHYD-RXN)
   enzyme: phosphoribosyl-AMP cyclohydrolase, encoded by AT1G31860; evidence: PMID 9733547. Note: The Arabidopsis genome has a single copy gene that encodes a bifunctional enzyme catalyzing the second and the third step of histidine biosynthesis. Complementation experiments with the N- and C-terminal domains separately demonstrated that they are responsible for the phosphoribosyl-AMP cyclohydrolase and phosphoribosyl-ATP pyrophosphohydrolase activities, respectively. The protein sequence has an N-terminal chloroplast transit signal peptide.
4. 1-(5-phospho-β-D-ribosyl)-5-[(5-phosphoribosylamino)methylideneamino]imidazole-4-carboxamide => phosphoribulosylformimino-AICAR-phosphate (EC 5.3.1.16; PRIBFAICARPISOM-RXN)
   enzyme: phosphoribosyl-formimino-5-aminoimidazole-4-carboxamide ribonucleotide isomerase, encoded by AT2G36230; evidence: PMID 9747713. Note: BBM II isomerase is encoded by a single copy gene in Arabidopsis. The protein sequence has an N-terminal chloroplast transit peptide.
5. phosphoribulosylformimino-AICAR-phosphate + L-glutamine => H+ + L-glutamate + D-erythro-1-(imidazol-4-yl)-glycerol 3-phosphate + 5-amino-1-(5-phospho-D-ribosyl)imidazole-4-carboxamide (EC 4.3.2.10; GLUTAMIDOTRANS-RXN)
   enzyme: imidazoleglycerolphosphate synthase, encoded by AT4G26900; evidence: PMID 9654139. Note: The conversion of BBM III to imidazole glycerol phosphate and AICAR in histidine biosynthesis requires two catalytic functions, including a transfer of an amide from glutamine followed by a cyclization reaction. In prokaryotes, these two catalytic activities are encoded by two genes whose proteins form a complex. In yeast and plants, this conversion is catalyzed by a bifunctional enzyme. Like yeast, the N-terminal and the C-terminal domains of the Arabidopsis enzyme are responsible for the glutamine amidotransferase and the cyclase activities, respectively. The Arabidopsis protein sequence has a chloroplast transit signal peptide. The enzyme is encoded by a single copy gene in Arabidopsis.
6. D-erythro-1-(imidazol-4-yl)-glycerol 3-phosphate => 3-(imidazol-4-yl)-2-oxopropyl phosphate + H2O (EC 4.2.1.19; IMIDPHOSDEHYD-RXN)
   enzyme: imidazoleglycerol-phosphate dehydratase, encoded by HISN5B (AT4G14910); evidence: PMID 17434988. Note: Two closely related genes, HISN5A and HISN5B encode proteins predicted to act as imidazoleglycerol-phosphate dehydratases involved in histidine biosynthesis. The biochemical actvity of HISN5A has been demonstrated experimentally. Because a mutant lacking a functional copy of HISN5A is viable and can produce histidine, it appears that HISN5B can perform the same enzymatic activity and can compensate for the loss of HISN5A [PMID 17434988].
   enzyme: imidazoleglycerolphosphate dehydratase, encoded by HISN5A (AT3G22425); activated by Mn2+, 2-sulfanylethan-1-ol; evidence: PMID 8066131. Note: Like the yeast enzyme, the Arabidopsis imidazoleglycerolphosphate dehydrogenase is a monofunctional enzyme lacking the histidinol phosphatase activity present in the E. coli protein. The Arabidopsis protein sequence has a chloroplast transit signal peptide. Southern blot indicates there are two genes in Arabidopsis coding for the enzyme.
7. 3-(imidazol-4-yl)-2-oxopropyl phosphate + L-glutamate <=> L-histidinol phosphate + 2-oxoglutarate (EC 2.6.1.9; HISTAMINOTRANS-RXN)
   enzyme: histidinol-phosphate transaminase, encoded by HISN6A (AT5G10330)
   enzyme: histidinol-phosphate transaminase, encoded by HISN6B (AT1G71920). Note: The HISN6B protein is believed to act as a histidinol-phosphate transaminase involved in histidine biosynthesis. If the gene encoding the other protein shown to have this function, HISN6A (AT5G10330), is disrupted, a residual level of histidine biosynthesis continues, suggesting that HISN6B can somewhat compensate for the loss of HISN6A.
8. L-histidinol phosphate + H2O => histidinol + phosphate (EC 3.1.3.15; HISTIDPHOS-RXN)
   enzyme: histidinol-phosphate phosphatase, encoded by HISN7 (AT4G39120); located in chloroplast; evidence: PMID 19339506, 20023146. Note: HISN7/IMPL2 encodes a mulitfunctional enzyme that is involved in histidine biosynthesis. Its ability to dephosphorylate histidinol-phosphaste was demonstrated through functional complementation of a Streptomyces coelicolor hisN mutant [PMID 20023146]. A conserved glycine residue, Gly195, is required for this activity [PMID 20023146]. In addition, loss of this gene caused embryonic lethality in homozygous mutants that could be partially overcome through exogenous supplementation of histidine indicating that no other genes are functionally redundant with HISN7/IMPL2, at least in the developing embryo [PMID 20023146]. Recombinant HISN7/IMPL2 protein has also been shown to accept L-galactose 1-phosphate, D-myo-inositol 3-phosphate and D-myo-inositol 1-phosphate as good substrates for desphosphorylation [PMID 19339506]. However, an in vivo role for HISN7/IMPL2 in myo-inositol and ascorbate metabolism has not yet been demonstrated [PMID 20023146]. Expression studies show that this gene is expressed throughout the plant across multiple developmental stages. The lowest level of expression is reported in the pollen. A similar expression pattern has been observed for other genes in the histidine biosynthetic pathway [PMID 20023146]. In addition, like other participants in the pathway, this enzyme is localized in the chloroplast [PMID 20023146].
9. histidinol + NAD+ <=> H+ + histidinal + NADH (EC 1.1.1.23; HISTOLDEHYD-RXN)
   enzyme: histidinol dehydrogenase, encoded by HISN8 (AT5G63890)
10. histidinal + NAD+ + H2O => 2 H+ + L-histidine + NADH (EC 1.1.1.23; HISTALDEHYD-RXN)
   enzyme: histidinol dehydrogenase, encoded by HISN8 (AT5G63890)

Genes (12): ATP-PRT1, ATP-PRT2, AT-IE, APG10, AT-HF, HISN5B, IGPD, HPA1, HISN6B, IMPL2, HDH, AT5G52490

Identifier: HISTSYN-PWY
Pathway class: L-histidine Biosynthesis
Linked pathways: 5-phospho-α-D-ribose 1-pyrophosphate -> PRPP biosynthesis
References: PMID 16547652, 14993698, 18223080

Summary:
Supporting evidence for this pathway in Arabidopsis thaliana col: This pathway is on the list of Common Viridiplantae Pathways (CVP) generated for the COMET project, which includes pathways that are thought to be present in all or most Viridiplantae species including algae. All UPP pathways are automatically imported into databases regardless of Pathologic predictions. Summary from MetaCyc: The genes necessary for histidine biosynthesis have been identified in many bacteria, fungi, plants, and archaea. The pathway in all of these organisms is identical, with small differences in some of the enzymes used. Histidine is an essential amino acid, and is not synthesized by mammals. A few differences between different organisms concern whether the enzymes are mono- or bifunctional. One such case is the enzyme EC 3.1.3.15. Some organisms, including Escherichia coli, Salmonella enterica and Haemophilus influenzae, have a bifunctional enzyme, with the C-terminal domain exhibiting IMIDPHOSDEHYD-ENZRXN (EC 4.2.1.19) activity. These enzymes belong to the DDDD phosphohydrolase/phosphotransferase superfamily. Other organisms have separate monofunctional enzymes catalyzing these two reactions. Monofunctional histidinol-phosphate phosphatases belong to either the PHP (polymerase and histidinol phosphatase) superfamily, as in the case of Bacillus subtilis, Saccharomyces cerevisiae and Thermus thermophilus [PMID 14993698], or to the DDDD superfamily, as in the case of the archaeon Thermococcus onnurineus NA1 [PMID 18223080]. Another such case concerns the conversion of phosphoribulosylformimino-AICAR-phosphate (BBM III) to D-erythro-1-(imidazol-4-yl)-glycerol 3-phosphate (IGP) and 5-amino-1-(5-phospho-D-ribosyl)imidazole-4-carboxamide (AICAR), which is catalyzed by EC 4.3.2.10. This process requires two catalytic functions, including the transfer of an amide from L-glutamine and a cyclization reaction. In prokaryotes, these two catalytic activities are encoded by two genes whose products form a complex. In yeast and plants, this conversion is catalyzed by a single bifunctional enzyme. In all organisms operating the pathway, the enzyme catalyzing the first step is feedback-inhibited by L-histidine. In plants, the entire pathway is located inside the chloroplast [PMID 16547652].
